Methionine Biosynthesis (SMP0000834, PW000814)

Organism: Escherichia coli
Category: Metabolite Pathway / Metabolic

Description:
This pathway shows the biosynthesis of methionine, which is an energy-costly process. Lysine biosynthesis produces L-Aspartate-semialdehyde, which later on is catalyzed to L-homoserine by bifunctional aspartokinase (also named homoserine dehydrogenase) 1 and 2. Homoserine is then activated by O-succinylation to form O-succinyl-L-homoserine via homoserine O-succinyltransferase (metA). Combining with L-cysteine, O-succinyl-L-homoserine form L-cystathionine and succinic acid by cystathionine gamma-synthase (metB). Cleavage of L-cystathionine by cystathionine beta-lyase (metC) or Protein MalY(as ) generates two small molecules: homocysteine and 2-aminoprop-2-enoate. Methionine synthase(MetH) or 5-methyltetrahydropteroyltriglutamate--homocysteine methyltransferase(MetE) will catalyzehomocysteine to form the final product: methionine. In E.coli, MetH can only function with existence of cobalamin (Vitamin B12), which can be available in the guy; without cobalamin, MetE will not be repressed so that it will catalyze the methionine. Methionine can be transported out of cell (into periplasmic space) by leucine efflux transporter.

Reactions and transport:
1. L-Aspartate-semialdehyde + Hydrogen Ion + NADPH => L-Homoserine + NADP; enzyme: aspartate kinase / homoserine dehydrogenase (thrA, metL); EC 2.7.2.4
2. L-Homoserine + Succinyl-CoA => Coenzyme A + O-succinyl-L-homoserine; enzyme: homoserine O-succinyltransferase (metA); EC 2.3.1.46
3. O-succinyl-L-homoserine + L-Cysteine => Succinic acid + L-Cystathionine + Hydrogen Ion; enzyme: O-succinylhomoserine(thiol)-lyase / O-succinylhomoserine lyase (metB); EC 2.5.1.48
4. L-Cystathionine => Homocysteine + Hydrogen Ion + 2-aminoprop-2-enoate; enzyme: bifunctional β-cystathionase, PLP-dependent and regulator of maltose regulon (malY), cystathionine-β-lyase / L-cysteine desulfhydrase (metC); EC 4.4.1.8
5. S-Methylmethionine + Homocysteine <=> Hydrogen Ion + 2 L-Methionine; enzyme: Homocysteine S-methyltransferase (mmuM); EC 2.1.1.10
6. Transport: Hydrogen Ion [Periplasmic Space] + L-Methionine [Cytosol] => Hydrogen Ion [Cytosol] + L-Methionine [Periplasmic Space]; transporter: Uncharacterized protein YbjE (lysO)
7. N5-methyl--tetrahydropteroyl tri-L-glutamate + Homocysteine => Tetrahydropteroyltri-L-glutamate + L-Methionine; enzyme: Methionine synthase (metH); EC 2.1.1.13; in Cytosol
8. N5-methyl--tetrahydropteroyl tri-L-glutamate + Homocysteine => Tetrahydropteroyltri-L-glutamate + L-Methionine; enzyme: 5-methyltetrahydropteroyltriglutamate--homocysteine methyltransferase (metE); EC 2.1.1.14; in Cytosol

Linked pathways:
Lysine Biosynthesis (SMP0000794) via L-Aspartate-semialdehyde

Proteins:
5-methyltetrahydropteroyltriglutamate--homocysteine methyltransferase (metE, P25665); Methionine synthase (metH, P13009); Homoserine O-succinyltransferase (metA, P07623); Bifunctional aspartokinase/homoserine dehydrogenase 2 (metL, P00562); Bifunctional aspartokinase/homoserine dehydrogenase 1 (thrA, P00561); Cystathionine gamma-synthase (metB, P00935); Homocysteine S-methyltransferase (mmuM, Q47690); Uncharacterized protein YbjE (lysO, P75826); Protein malY (malY, P23256); Cystathionine beta-lyase metC (metC, P06721)

Metabolites:
2-aminoprop-2-enoate; Coenzyme A; Homocysteine; Hydrogen Ion; L-Aspartate-semialdehyde; L-Cystathionine; L-Cysteine; L-Homoserine; L-Methionine; N5-methyl--tetrahydropteroyl tri-L-glutamate; NADP; NADPH; O-succinyl-L-homoserine; S-Methylmethionine; Succinic acid; Succinyl-CoA; Tetrahydropteroyltri-L-glutamate

References:
PMID 26443567, PMID 2654885, PMID 6094503, PMID 10572016, PMID 6361020, PMID 8346018, PMID 9278503, PMID 3513164, PMID 16738553, PMID 1856179, PMID 9097039, PMID 6298218, PMID 7003595, PMID 390305, PMID 8905232, PMID 2185137, PMID 2668277, PMID 8369296, PMID 9882684